Adrenal Cortex Hormones
Mesocricetus auratus, Comparative Toxicogenomics Database, MeSH D000305

Interactions in context:
- Chloroquine inhibits the reaction [POMC protein modified form results in increased chemical synthesis of Adrenal Cortex Hormones] (PMID 2993719)
- Cycloheximide inhibits the reaction [POMC protein modified form results in increased chemical synthesis of Adrenal Cortex Hormones] (PMID 2993719)
- Dichlorvos inhibits the reaction [POMC protein modified form results in increased chemical synthesis of Adrenal Cortex Hormones] (PMID 2993719)
- mevastatin inhibits the reaction [POMC protein modified form results in increased chemical synthesis of Adrenal Cortex Hormones] (PMID 2993719)
